Muscle-type nicotinic acetylcholine receptor complex, alpha1-beta1-delta-gamma
Organism: Homo sapiens
Complex Portal accession: CPX-2179
Also called: muscle-type nicotinic acetylcholine receptor; alpha1-beta1-delta-gamma; muscle-type nicotinic cholinergic receptor complex (foetal extrajunctional); muscle-type nicotinic acetylcholine-gated receptor complex (foetal extrajunctional); muscle-type nicotinic acetylcholine-gated receptor-channel complex (foetal extrajunctional); muscle-type nicotinic acetylcholine-gated cation channel complex (foetal extrajunctional); ionotropic acetylcholine receptor complex (foetal extrajunctional); muscle-type nicotinic cholinergic receptor complex, alpha1-beta1-delta-gamma; muscle-type nicotinic acetylcholine-gated ion channel complex (foetal extrajunctional); muscle-type nicotinic acetylcholine receptor complex (foetal extrajunctional)
Assembly: Heteropentamer

A ligand-gated ion channel receptor complex that is sensitive to endogenous achetylcholine and exogenous nicotinic agents. Ligand binding causes a conformational change of the receptor resulting in the formation of a pore that is permeable to Na+ and/or Ca2+ (inward) and K+ (outward) thereby depolarising the neuron and ultimately producing muscle contractions. Mediates fast, short-lived synaptic transmission of neurotransmitters at the foetal extra-junctional, non-innervated muscle but acts slower than the adult receptor.

Properties: Consists of 5 subunits, 2x(alpha1), beta1, gamma and delta subunits. alpha-gamma and alpha-delta subunit interfaces form the ligand binding sites. The alpha subunit always supplies the 'plus'-side of the ligand binding interface and determines ligand affinity whilst the other subunits supply the 'minus'-binding side and determine ligand selectivity. The beta1 subunit can only occupy the 5th position and does not contribute to the ligand binding interfaces. Each subunit has four transmembrane domains and the transmembrane domains 2 line the channel influencing channel conductance and ion selectivity. Signal sequences guide cotranslational assembly in the ER membrane. Palmitoylation of cysteine residues during assembly influence cell-specific expression on the plasma membrane. N-linked, NH2-terminal glycosylation is required for insertion into the plasma membrane. Phosphorylation of the cytoplasmic loop regulates assembly, expression and function. The subunits for theses receptors are highly conserved from rays to human but experimental evidence only exists from two ray species (CPX-2187 & CPX-2635). MW ~290 kD for pentamer.

Gene Ontology: acetylcholine-gated cation channel activity (GO:0022848); nicotinic acetylcholine-gated receptor-channel complex (GO:0005892); acetylcholine binding (GO:0042166); acetylcholine receptor signaling pathway (GO:0095500)

Components:
CHRNA1 processed chain (Acetylcholine receptor subunit alpha, UniProt P02708-PRO_0000000305), 2 copies
CHRNG processed chain (Acetylcholine receptor subunit gamma, UniProt P07510-PRO_0000000334), 1 copy
CHRNB1 processed chain (Acetylcholine receptor subunit beta, UniProt P11230-PRO_0000000315), 1 copy
CHRND (Acetylcholine receptor subunit delta, UniProt Q07001), 1 copy

Ligands: acetylcholine (CHEBI:15355); nicotine (CHEBI:18723)
Disease: Congenital myasthenic syndrome [MONDO:0018940]: Causes general muscle weakness, especially respiratory and feeding problems.; Multiple pterygium syndrome [MONDO:0017415]: Causes either in utero lethality or severely disability due to multiple developmental defects.
Rhea reactions: RHEA:34963, RHEA:29463
ChEMBL targets: CHEMBL1907588
Evidence: biological system reconstruction evidence based on inference from background scientific knowledge used in manual assertion (ECO:0005547)
References: PMID 15701510